Caption: Degradation pathways of DON by ACP in solid and liquid phases as suggested by Fan et al. [115]. Products 1 and 2 were generated from DON only in the solid phase; products 7 to 10 were produced only in the liquid phase; products 3, 4, 5, and 6 were identified in both phases
Paper: A New Frontier in Food Safety: Cold Plasma Strategies for Effective Control of Fungi and Mycotoxins. Eva María Mateo, et al. Toxins (Basel). 2026 Jun;18(6). PMC13307646, F17
Pathway figure: Degradation pathways of DON by ACP in solid and liquid phases as suggested by Fan et al
